Reaction: hydrogencarbonate (MNXM1094693) + L-glutamine (MNXM37) + 2 ATP (MNXM3) + ornithine (MNXM741174) + H2O (WATER) = 2 H(+) (MNXM1) + 2 ADP (MNXM40333) + L-citrulline (MNXM732471) + L-glutamate (MNXM741173) + 2 phosphate (MNXM9)
Mass and charge balanced.
Compounds:
- hydrogencarbonate (MNXM1094693; chebi:17544), CHO3, charge -1, SMILES [H]OC(=O)[O-]
- L-glutamine (MNXM37; chebi:58359), C5H10N2O3, charge 0, SMILES NC(=O)CC[C@H]([NH3+])C(=O)[O-]
- ATP (MNXM3; chebi:30616), C10H12N5O13P3, charge -4, SMILES NC1=NC=NC2=C1N=CN2[C@@H]1O[C@H](COP(=O)([O-])OP(=O)([O-])OP(=O)([O-])[O-])[C@@H](O)[C@H]1O
- ornithine (MNXM741174; chebi:18257), C5H12N2O2, charge 0, SMILES NCCCC(N)C(=O)O
- H2O (WATER; mnx:WATER), H2O, charge 0, SMILES [H]O[H]
- H(+) (MNXM1; mnx:PROTON), H, charge 1, SMILES [H+]
- ADP (MNXM40333; chebi:456216), C10H12N5O10P2, charge -3, SMILES NC1=NC=NC2=C1N=CN2[C@@H]1O[C@H](COP(=O)([O-])OP(=O)([O-])[O-])[C@@H](O)[C@H]1O
- L-citrulline (MNXM732471; chebi:57743), C6H13N3O3, charge 0, SMILES NC(=O)NCCC[C@H]([NH3+])C(=O)[O-]
- L-glutamate (MNXM741173; chebi:29985), C5H8NO4, charge -1, SMILES [NH3+][C@@H](CCC(=O)[O-])C(=O)[O-]
- phosphate (MNXM9; chebi:43474), HO4P, charge -2, SMILES [H]OP(=O)([O-])[O-]

The same reaction in each source database:
- ModelSEED: H2O + 2 ATP + H2CO3 + Glutamine + Ornithine = 2 ADP + 2 Phosphate + L-Glutamate + 3 H+ + Citrulline

Names: Carbamoyl Phosphate Synthase; JM_Cre_371; ornithine carbamoyltransferase; carbamoyl-phosphate synthase (glutamine-hydrolyzing)
EC numbers: 2.1.3.3 (ornithine carbamoyltransferase); 6.3.5.5 (carbamoyl-phosphate synthase (glutamine-hydrolyzing))
Source identifiers: ModelSEED rxn33987
MetaNetX MNXR180479
